CCNT2: innate immunity interactions
Curated in InnateDB. Organism: Homo sapiens.

CCNT2 interacts with ELAVL1 (physical association; CCNT2 rna). anti bait coimmunoprecipitation, epithelial cell, cervical cell line, PMID 19322201